H2BC4 (histone cluster 1, H2bc)
Signalling relations curated in SPIKE. Organism: Homo sapiens.

- Member of: H2B (family)
- Interacts with: DLG3 (IP) [PMID 17353931]; NME2 (IP) [PMID 17353931]; PINX1 (IP) [PMID 17353931]; ATG12 (IP) [PMID 17353931]; VHL (IP) [PMID 17353931]; PSMD10 (IP) [PMID 17353931]; DDX56 (IP) [PMID 17353931]; BCL10 (IP) [PMID 17353931]; DDX21 (IP) [PMID 17353931]; IKBKE (IP) [PMID 17353931]; ELF3 (IP) [PMID 17353931]